Transport systems of one family in the Transporter Classification Database (Ribosomally synthesized protein/peptide toxins/agonists that target channels and carriers).

α-Conotoxin MII of 68 aas and 1 TMS. A number of conopeptides have been developed as analgesics for the treatment of neuropathic pain (Alonso et al. 2003). The 3-d structure has been determined (2AJW_A) (Turner et al. 2009).
Example: α-Conotoxin MII of Conus magus (Magus cone) (Magician's cone snail)
Protein: P56636 - Alpha-conotoxin MII - Conus magus (Magical cone) - 1 TMS - Secreted
Structures: 1M2C, 1MII, 2AJW, 2AK0

α-Conαotoxin Qc alphaL-1 of 68 aas and 1 TMS. Alpha-conotoxins act on postsynaptic membranes, binding to the nicotinic acetylcholine receptors (nAChR) and thus inhibiting them. This toxin has 3 cysteine residues in the mature peptide.
Example: α-Conαotoxin Qc alphaL-1 of Conus quercinus (Oak cone)
Protein: A1X8B8 - Putative alpha-conotoxin Qc alphaL-1 - Conus quercinus (Oak cone) - 1 TMS - Secreted

α-Conotoxin Ac1.1 of 59 aas and 1 TMS.
Example: α-Conotoxin Ac1.1 of Conus achatinus
Protein: AIF30341.1 - alpha-conopeptide precursor Ac1.1 - Conus achatinus

α-Conotoxin LvIA of 37 aas and 1 TMS. This toxin blocks alpha-3-beta-2/CHRNA3-CHRNB2 nAChR with high selectivity (IC50=8.7 nM (on rat) and 17.5 (on human)) (Luo et al. 2014). An alpha 4/7-Conotoxin LvIF from Conus lividus selectively blocks alpha3beta2 nicotinic acetylcholine receptor (Guo et al. 2021). The cryoEM structures are available (5XGL).
Example: Alpho-conotoxin of Conus lividus (Livid cone)
Protein: L8BU87 - Alpha-conotoxin LvIA - Conus lividus (Livid cone) - Secreted
Structures: 2MDQ, 5XGL

Alpha-conotoxin of 63 aas and 1 TMS.
Example: α-conotoxin of Conus praecellens (Admirable cone)
Protein: ATF27573.1 - conotoxin - Conus praecellens - 1 TMS

Alpha-conotoxin Pu1.2 of 41 aas and 1 TMS.
Example: α-Conotoxin of Conus pulicarius
Protein: A1X8D8 - Alpha-conotoxin-like Pu1.2 - Conus pulicarius (Flea-bitten cone) - Secreted

Alpha conotoxin GIC of 40 aas and 1 TMS. This toxin reversibly blocks neuronal nAChRs (alpha-3/beta-2 = alpha-6 or -3/beta-2 or -3 > alpha-3/beta-4 = alpha-4/beta-2) (McIntosh et al. 2002).
Example: α-Conotoxin GIC of Conus geographus (Geography cone) (Nubecula geographus)
Protein: Q86RB2 - Alpha-conotoxin GIC - Conus geographus (Geography cone) (Nubecula geographus) - Secreted
Structures: 1UL2, 5CO5

Alpha-conotoxin-like Leo-A1 of 43 aas and 1 TMS.
Example: Leo-A1 of Conus leopardus (Leopard cone)
Protein: P0C901 - Alpha-conotoxin-like Leo-A1 - Conus leopardus (Leopard cone) (Cucullus leopardus) - Secreted

Rho-conotoxin of 58 aas.
Example: Rho-conotoxin of Conus tulipa (Fish-hunting cone snail) (Tulip cone)
Protein: P58811 - Rho-conotoxin TIA - Conus tulipa (Fish-hunting cone snail) (Tulip cone) - Secreted
Structures: 1IEN, 2LR9

Alpha-conotoxin PIVA of 68 aas and 1 N-terminal TMS. This α-conotoxin acts on postsynaptic membranes, binding to nicotinic acetylcholine receptors (nAChR) and inhibiting them. This toxin has higher affinity for the adult subtype (alpha-1/beta-1/gamma/delta subunits) of the receptor than for the fetal subtype (alpha-1/beta-1/epsilon/delta subunits) (Teichert et al. 2006).
Example: PIVA of Conus purpurascens (Purple cone)
Protein: P55963 - Alpha-conotoxin PIVA - Conus purpurascens (Purple cone) - Secreted
Structures: 1P1P

Alpha-conotoxin Lt14.1 of 64 aas and 1 TMS. It is an acetylcholine receptor inhibiting toxin and may impair ion channel function. The protein may be amidated and hydroxylated and possess a disulfide bond (Peng et al. 2006).
Example: α-conotoxin of Conus litteratus (Lettered cone)
Protein: Q2I2R5 - Alpha-conotoxin Lt14.1 - Conus litteratus (Lettered cone) - 1 TMS - Secreted

ConotoxinEb14.7 of 74 aas and 1 TMS (Liu et al. 2012).
Example: ConotoxinEb14.7 of Conus eburneus
Protein: ADZ74127.1 - conotoxin Eb14.7 - Conus eburneus - 2 TMS

Conotoxin BuIA of 60 aas and 2 TMSs, N- and C-terminal. Alpha-conotoxins bind to the nicotinic acetylcholine receptors (nAChR) and inhibit them (Shiembob et al. 2006). alpha3beta2 nAChR neuronal nicotinic acetylcholine receptors (nAChRs) are pentamers composed of alpha and beta subunits.
Example: Conotoxin BuIA of Conus bullatus (Bubble cone)
Protein: P69657 - Alpha-conotoxin BuIA - Conus bullatus (Bubble cone) - Secreted

Alpha-conotoxin TxIB of 41 aas. α-Conotoxin TxIB reverses nicotine-induced locomotor sensitization and nicotine-enhanced dopaminergic activity in mice (Xu et al. 2025).
Example: α-Conotoxin TxIB of Conus textile (Cloth-of-gold cone)
Protein: K4RNX9 - Alpha-conotoxin TxIB - Conus textile (Cloth-of-gold cone) - Secreted

Kappa-conotoxin Ac4.2 of 41 aas and 1 TMS. Kappa-conotoxins bind and inhibit voltage-gated potassium channels (Rashid et al. 2013).
Example: κ-Conotoxin of Conus achatinus
Protein: A3DT44 - Conotoxin Ac4.2 - Conus achatinus (Little frog cone) - Secreted

Conotoxin Bu26 of 51 aa
Example: Conotoxin of Conus bullatus
Protein: P0CY81 - Conotoxin Bu26 - Conus bullatus (Bubble cone) - Secreted

Kappa-conotoxin-like Ac4.3a of 52 aa
Example: Kappa-conotoxin-like Ac4.3a of Conus achatinus
Protein: P0CAQ2 - Conotoxin Ac4.3a - Conus achatinus (Little frog cone) - Secreted

PeIVB α-conotoxin of 18 aas. This toxin selectively binds to the fetal (alpha-1/beta-1/gamma/delta subunits) mammalian muscle nicotinic acetylcholine receptors (nAChR) and blocks the elicited currents completely and dissociates very slowly from the fetal muscle receptor (Teichert et al. 2006).
Example: PeIVB of Conus pergrandis (Grand cone)
Protein: P0C1X0 - Alpha-conotoxin PeIVB - Conus pergrandis (Grand cone) - Secreted

PIVE conotoxin of 24 aas. This toxin elicits dose-dependent excitatory activity upon injection into fish. Its action is slowly reversible. It does not have effects on the fish potassium channels, TSha1, TSha2 (Kv1 homologs), and Traw (Kv3 homolog) (Teichert et al. 2007).
Example: PIVE conotoxin of Conus purpurascens (Purple cone)
Protein: P0C2C5 - Conotoxin PIVE - Conus purpurascens (Purple cone) - Secreted

Name of this entry: The Nicotinic Acetylcholine Receptor-targeting Alpha-Conotoxin (A-Conotoxin) Family (TC 8.B.32).